MNXR148822: beta-N-acetylhexosaminidase

Reaction: N-acetyl-D-galactosamine (MNXM1105933) + GM3 (MNXM737640) = GM2 (MNXM727117) + H2O (WATER)
Not balanced or not checked.
Compounds:
- N-acetyl-D-galactosamine (MNXM1105933; chebi:28037), C8H15NO6, charge 0, SMILES CC(=O)N[C@H]1C(O)O[C@H](CO)[C@H](O)[C@@H]1O
- GM3 (MNXM737640; keggG:G00108)
- GM2 (MNXM727117; keggG:G00109)
- H2O (WATER; mnx:WATER), H2O, charge 0, SMILES [H]O[H]
EC numbers: 3.2.1.52 (beta-N-acetylhexosaminidase)

The same reaction in each source database:
- KEGG R06004: GM2 + H2O <=> GM3 + N-Acetyl-D-galactosamine
